Pathway figure: The PI3K/Akt/mTOR Axis in Head and Neck Squamous Cell Carcinoma
Paper: The Role of the PI3K/Akt/mTOR Axis in Head and Neck Squamous Cell Carcinoma. Qian Jiang, et al. Biomedicines. 2024 Jul;12(7). PMC11274428, F3
Candidate Homo sapiens genes, from OCR of the figure and alias matching: PIK3CA, PIK3CB, PIK3CD, PIK3CG, PIK3R3, PIK3R4, PIK3R5, PIK3R6, PIK3R1, PIK3R2, MTOR, KRAS, HRAS, NRAS, AKT1, AKT2, AKT3, ZHX2, ARAF, BRAF, RAF1, HDAC9, HDAC1, HDAC2, HDAC3, HDAC8, HDAC4, HDAC5, HDAC7, HDAC6, HDAC10, SIRT1, SIRT2, SIRT3, SIRT4, SIRT5, SIRT6, SIRT7, HDAC11, RPS6KB1, RPS6KB2, MAP2K7, MAP2K1, MAP2K2, EPHB2, MAPK1, MAPK3

Caption: Strategy may prevent tumor resistance to PAM pathway inhibitors
